iSynCJ816: Glyoxylate and dicarboxylate metabolism
Organism: Synechocystis sp. PCC 6803
6 reactions and 9 genes.
The model file names no subsystems; reactions are grouped by the subsystem or pathway that their identifiers have in BiGG, VMH, KEGG or MetaCyc, so a group may be only a fragment of its pathway.

1. Tartronate semialdehyde reductase (NADP) (TRSARyr)
   2-Hydroxy-3-oxopropanoate + H+ + Nicotinamide adenine dinucleotide phosphate - reduced -> (R)-Glycerate + Nicotinamide adenine dinucleotide phosphate  (cytosol)
   Genes: SGL_RS13640

2. 2-dehydro-3-deoxy-phosphogluconate aldolase (DDPGA), EC 4.1.3.16, 4.1.3.42
   4 Hydroxy 2 oxoglutarate C5H4O6 <-> Glyoxylate + Pyruvate  (cytosol)
   Genes: SGL_RS15700

3. Serine-glyoxilate aminotransferase (SPT_syn), EC 2.6.1.45
   Glyoxylate + L-Serine <-> Glycine + Hydroxypyruvate  (cytosol)
   Genes: SGL_RS11200

4. Glyoxylate dehydrogenase (GLXO3r), EC 1.2.3.5
   Glyoxylate + H2O + O2 <-> Hydrogen peroxide + H+ + Oxalate  (cytosol)
   Genes: SGL_RS11230

5. Formate Dehydrogenase (ferrocytochrome c6) (periplasm) (FDH6pp)
   2 Ferricytochrome c6 [periplasm] + Formate [cytosol] -> CO2 [cytosol] + 2 Ferrocytochrome c6 [periplasm] + H+ [cytosol]
   Genes: SGL_RS06885

6. Glycolate oxidase (GLYCTO1), EC 1.1.3.15
   Glycolate C2H3O3 + O2 -> Glyoxylate + Hydrogen peroxide  (cytosol)
   Genes: (glcD [SGL_RS13765] or SGL_RS09800) and SGL_RS03315 and SGL_RS04800

Genes: SGL_RS11200, SGL_RS13640, SGL_RS11230, SGL_RS15700, SGL_RS06885, glcD, SGL_RS09800, SGL_RS03315, SGL_RS04800